salsolinol
Equus caballus, Comparative Toxicogenomics Database, MeSH C036617

Interactions in context:
- CAT protein results in decreased susceptibility to [salsolinol co-treated with [FTH1 protein binds to FTL protein]] (PMID 19433265)
- Anserine results in decreased susceptibility to [salsolinol co-treated with [FTH1 protein binds to FTL protein]] (PMID 19433265)
- Carnosine results in decreased susceptibility to [salsolinol co-treated with [FTH1 protein binds to FTL protein]] (PMID 19433265)
- Ferrozine results in decreased susceptibility to [salsolinol co-treated with [FTH1 protein binds to FTL protein]] (PMID 19433265)
- Formates results in decreased susceptibility to [salsolinol co-treated with [FTH1 protein binds to FTL protein]] (PMID 19433265)
- [FTH1 protein binds to FTL protein] which results in increased susceptibility to salsolinol (PMID 19433265)
- homocarnosine results in decreased susceptibility to [salsolinol co-treated with [FTH1 protein binds to FTL protein]] (PMID 19433265)
- Mannitol results in decreased susceptibility to [salsolinol co-treated with [FTH1 protein binds to FTL protein]] (PMID 19433265)
- [salsolinol co-treated with [FTH1 protein binds to FTL protein]] results in increased abundance of Hydroxyl Radical (PMID 19433265)
- salsolinol inhibits the reaction [Iron binds to [FTH1 protein binds to FTL protein]] (PMID 19433265)
- Sodium Azide results in decreased susceptibility to [salsolinol co-treated with [FTH1 protein binds to FTL protein]] (PMID 19433265)
